Organism: Acinetobacter baumannii (strain ATCC 17978 / DSM 105126 / CIP 53.77 / LMG 1025 / NCDC KC755 / 5377)

Sub-pathway: pyridoxine 5'-phosphate from D-erythrose 4-phosphate
Step 2 of 5: Erythronate-4-phosphate dehydrogenase, gene pdxB (A1S_2637), UniProt A3M810, EC 1.1.1.290
  4-phospho-D-erythronate + NAD(+) = (R)-3-hydroxy-2-oxo-4-phosphooxybutanoate + NADH + H(+) [RHEA:18829]
  Location: Cytoplasm
  Function: Catalyzes the oxidation of erythronate-4-phosphate to 3-hydroxy-2-oxo-4-phosphonooxybutanoate.
  Evidence for the pathway: by sequence model
Step 3 of 5: Phosphoserine aminotransferase, gene serC (A1S_2617), UniProt A3M7Z0, EC 2.6.1.52
  O-phospho-L-serine + 2-oxoglutarate = 3-phosphooxypyruvate + L-glutamate [RHEA:14329]
  4-(phosphooxy)-L-threonine + 2-oxoglutarate = (R)-3-hydroxy-2-oxo-4-phosphooxybutanoate + L-glutamate [RHEA:16573]
  Cofactors: pyridoxal 5'-phosphate
  Location: Cytoplasm
  Evidence for the pathway: by sequence model

Pathway: pyridoxine 5'-phosphate biosynthesis (cofactor biosynthesis) in Acinetobacter baumannii (strain ATCC 17978 / DSM 105126 / CIP 53.77 / LMG 1025 / NCDC KC755 / 5377).
